MNXR157576: Galactolipid galactosyltransferase(20:5(5Z,8Z,11Z,14Z,17Z)/16:2(9Z,12Z))

Reaction: 1,2-Diacyl-sn-glycerol(16:1(9Z)/16:3(6Z,9Z,12Z)) (MNXM1091522) + Digalactosyl-diacylglycerol(20:5(5Z,8Z,11Z,14Z,17Z)/16:2(9Z,12Z)) (MNXM1092846) = 1,2-Diacyl-3-O-galactosyl-sn-glycerol(16:1(9Z)/16:3(6Z,9Z,12Z)) (MNXM1093368) + 1,2-Diacyl-3-O-galactosyl-sn-glycerol(20:5(5Z,8Z,11Z,14Z,17Z)/16:2(9Z,12Z)) (MNXM1093379)
Not balanced or not checked.

The same reaction in each source database:
- BiGG GGGT_EPA_HDDE_14_h (Galactolipid galactosyltransferase(20:5(5Z,8Z,11Z,14Z,17Z)/16:2(9Z,12Z))): Digalactosyl-diacylglycerol(20:5(5Z,8Z,11Z,14Z,17Z)/16:2(9Z,12Z)) + 1,2-Diacyl-sn-glycerol(16:1(9Z)/16:3(6Z,9Z,12Z)) = 1,2-Diacyl-3-O-galactosyl-sn-glycerol(20:5(5Z,8Z,11Z,14Z,17Z)/16:2(9Z,12Z)) + 1,2-Diacyl-3-O-galactosyl-sn-glycerol(16:1(9Z)/16:3(6Z,9Z,12Z))
